3-hydroxyoctadecanoyl-CoA (Homo sapiens): relations recorded in Recon X
The pairs below are inferred automatically from reactions and complexes. Any citations are for those, not for the pair itself.

3-hydroxyoctadecanoyl-CoA is produced from 3-oxooctadecanoyl-CoA [PMID 10479480]; trans-2-octadecenoyl-CoA [PMID 10479480].
3-hydroxyoctadecanoyl-CoA is used to produce 3-oxooctadecanoyl-CoA [PMID 10479480]; trans-2-octadecenoyl-CoA [PMID 10479480].